Pathway figure: The Roles of NRF2 in Modulating Cellular Iron Homeostasis
Paper: The Roles of NRF2 in Modulating Cellular Iron Homeostasis. Michael John Kerins, et al. Antioxid Redox Signal. 2018 Dec 10;29(17):1756-1773. PMC6208163, F6
Candidate Homo sapiens genes, from OCR of the figure and alias matching: SLC7A11, GPX4, MT1G, HMOX1, FTL, FTH1, MAF

Caption: NRF2 protects cells from ferroptosis. Ferroptosis is an iron-dependent cell death inducible by FIN compounds. These compounds induce ferroptosis by directly or indirectly inhibiting GPX4 activities, causing cellular lipid peroxide accumulation and subsequent oxidative cell death. NRF2 protects cells from ferroptosis by increasing cellular glutathione production. NRF2 promotes glutathione synthesis by increasing expression of genes directly involved in the glutathione biosynthetic pathway. NRF2 also promotes the expression of SLC7A11, which increases intracellular cysteine pools, resulting in increased intracellular glutathione level. GPX4, which is the primary regulator of ferroptosis, is also an NRF2 target gene. NRF2 also regulates cellular iron availability by promoting the expression of ferritin (FTL and FTH1), which reduces the labile iron pool and thus protects cells against ferroptosis. Other NRF2 target genes, such as MT-1G and HMOX-1, have been shown to regulate ferroptosis. FIN, ferroptosis-inducing; GPX4, glutathione peroxidase 4; GSH, monomeric, reduced glutathione; MT-1G, metallothionein-1G; SLC7A11, solute carrier family 7 member 11/System xCT.
